# OXR1
Organism: Homo sapiens
Identifier: Q8N573
Protein name: Oxidation resistance protein 1

Regulation collected from pathway and interaction resources:
ATM (Serine-protein kinase ATM) acts on OXR1 [SPIKE; PMID 17525332]
Signalling regulators without a cited paper, each activates OXR1: HCRT, PPOX [KEGG]
FOXP3 (Forkhead box protein P3) regulates transcription of OXR1 [HTRIdb; PMID 20554955]
hsa-miR-200b-3p targets the mRNA of OXR1 [miRTarBase; PMID 23404117]
hsa-miR-668-3p targets the mRNA of OXR1 [miRTarBase; PMID 36172098]

Intercellular roles and location: intracellular